Organism: Mus musculus

Components:
1. Arid1a (AT-rich interactive domain-containing protein 1A, UniProt A2BH40)
2. Bcl7c (B-cell CLL/lymphoma 7 protein family member C, UniProt O08664)
3. Smarce1 (SWI/SNF-related matrix-associated actin-dependent regulator of chromatin subfamily E member 1, UniProt O54941)
4. Actb (Actin, cytoplasmic 1, UniProt P60710)
5. Smarcc1 (SWI/SNF complex subunit SMARCC1, UniProt P97496)
6. Smarca4 (SWI/SNF-related matrix-associated actin-dependent regulator of chromatin subfamily A member 4, UniProt Q3TKT4)
7. Dpf2 (Zinc finger protein ubi-d4, UniProt Q61103)
8. Smarcd1 (SWI/SNF-related matrix-associated actin-dependent regulator of chromatin subfamily D member 1, UniProt Q61466)
9. Bcl7b (B-cell CLL/lymphoma 7 protein family member B, UniProt Q921K9)
10. Bcl7a (B-cell CLL/lymphoma 7 protein family member A, UniProt Q9CXE2)
11. Phf10 (PHD finger protein 10, UniProt Q9D8M7)
12. Smarcb1 (SWI/SNF-related matrix-associated actin-dependent regulator of chromatin subfamily B member 1, UniProt Q9Z0H3)
13. Actl6a (Actin-like protein 6A, UniProt Q9Z2N8)

EC: 3.6.4
Evidence: biological system reconstruction evidence based on inference from background scientific knowledge used in manual assertion (ECO:0005547)
References: PMID 11790558, PMID 18809673, PMID 23644491, PMID 11073988, PMID 9843504, PMID 28408647, PMID 10884406, PMID 9845365, PMID 12620226

Complex: Embryonic stem cell-specific SWI/SNF ATP-dependent chromatin remodeling complex
Complex Portal accession: CPX-1251
Also called: embryonic stem cell-specific SWI/SNF ATP-dependent chromatin remodelling complex; embryonic stem cell-specific SWI/SNF complex; embryonic stem cell-specific SWI/SNF ATP-dependent chromatin remodeling complex; embryonic stem cell-specific BAF ATP-dependent chromatin remodelling complex; es-SWI/SNF complex; embryonic stem cell-specific SWItch/Sucrose Non-Fermentable complex; embryonic stem cell-specific BAF complex; embryonic stem cell-specific BRG1-associated factors complex; embryonic stem cell-specific BRM-associated factors complex; embryonic stem cell-specific mSWI/SNF complex; esBAF complex; escBAF complex; esc-SWI/SNF complex

An ATP-dependent chromatin remodeling complex which is recruited to tissue- and lineage-specific promoters and enhancers of target genes and then alters chromatin structure. The precise process is undefined but the complex appears to reduce the superhelicity of the promoter region DNA around nucleosomes and may produce short DNA loops that are detached from the the nucleosomes, enabling access to the promoter region for a range of transcription factors and the pre-initiation complex (PIC). The complex also plays a role in double-strand break and nucleotide excision repair mechanisms and in the decatenation of newly replicated sister chromatids, a requirement for proper chromosome segregation during mitosis. Also targeted to chromatin by phosphatidylinositol-4,5-bisphosphate which promotes the complex binding to actin filaments. The complex additionally interacts with a range of nuclear receptors and the vitamin D receptor (Vdr, P48281) via Smarcd subunits. The embryonic stem cell-specific SWI/SNF complex is critical for self-renewal, maintenance and pluripotency of embryonic stem cells. The lack of subunit Arid1b suggests it primarily acts as a transcriptional repressor but also has the ability to activate some genes. The SWI/SNF complexes have been reported as consisting of 8 to 14 subunits. The embryonic stem cell-specific (esc-)SWI/SNF complex specifically lacks subunits Actl6b (Q99MR0), ARID1B (E9Q6R4), SMARCA2 (Q6DIC0), SMARCC2 (Q6PDG5) and SMARCD3 (Q6P9Z1). SMARCD2 (Q99JR8) may be present in esc-SWI/SNF complexes in which case it probably forms a variant, replacing SMARCD1. BCL7A, BCL7B and BCL7C have been shown to be part of the esc-SWI/SNF complex but may be mutually exclusive and therefore probably forms further variants. Mutations in several subunits affect tissue and developmental processes such as nervous system and cardiac development and maintenance of pluripotency resulting in tumorigenesis or the development of intellectual disorders.

Properties: MW approximately 2 MDa. May contain 2 instances of each subunit as calculated total MW for all subunits is approximately 1 MDa. While the complex is recruited to chromatin by lineage-specific transcription factors it also binds directly to the DNA via several of its subunits, such as Arid1a, Smarcb1 and Smarce1. Smarce1 also has DNA binding-bending activity.

Gene Ontology: chromatin (GO:0000785); regulation of G1/S transition of mitotic cell cycle (GO:2000045); positive regulation of double-strand break repair (GO:2000781); regulation of nucleotide-excision repair (GO:2000819); SWI/SNF complex (GO:0016514); chromatin remodeling (GO:0006338); double-stranded DNA binding (GO:0003690); ATPase activity (GO:0016887); regulation of mitotic metaphase/anaphase transition (GO:0030071); ATP binding (GO:0005524); DNA binding, bending (GO:0008301); phosphatidylinositol-4,5-bisphosphate binding (GO:0005546); positive regulation of stem cell population maintenance (GO:1902459); regulation of transcription from RNA polymerase II promoter (GO:0006357); regulation of G0 to G1 transition (GO:0070316); ATPase-dependent chromatin remodeler activity (GO:0140658)